Pathway figure: C-Phycocyanin Ameliorates the Senescence of Mesenchymal Stem Cells through ZDHHC5-Mediated Autophagy via PI3K/AKT/mTOR Pathway
Paper: C-Phycocyanin Ameliorates the Senescence of Mesenchymal Stem Cells through ZDHHC5-Mediated Autophagy via PI3K/AKT/mTOR Pathway. Guoxiang Liu, et al. Aging Dis. 2023 Aug 1;14(4):1425-1440. PMC10389819, F6
Automatic matches of the figure's words to Homo sapiens gene names (unchecked): MSC, ZDHHC5, MTOR

Caption: C-PC ameliorates the senescence of MSCs through ZDHHC5 mediated autophagy via PI3K/AKT/mTOR pathway. Oxidative stress induced senescence of MSCs and increased the level of ZDHHC5 in vitro. ZDHHC5 activated PI3K/AKT/mTOR signaling and inhibited autophagy which finally promoted MSCs senescence. C-PC downregulated and reversed all the roles of ZDHHC5 on MSCs senescence.
